Pathway figure: Co-Players in Chronic Pain: Neuroinflammation and the Tryptophan-Kynurenine Metabolic Pathway
Paper: Co-Players in Chronic Pain: Neuroinflammation and the Tryptophan-Kynurenine Metabolic Pathway. Masaru Tanaka, et al. Biomedicines. 2021 Aug;9(8):897. PMC8389666, F3
Automatic matches of the figure's words to Mus musculus gene names (unchecked): oh, Kynu, Kmo

Caption: The tryptophan (TRP)–kynurenine (KYN) metabolic pathway and its metabolites. The pathway varies from the type of cells. Some enzyme is missing in some cells, not producing some metabolites. The TRP–KYN metabolic pathway synthesizes various metabolites, including oxidants (orange color), antioxidants (green color), and immunomodulators (blue dotted line). TDO: tryptophan 2,3-dioxygenase; IDO: indoleamine 2, 3-dioxygenase; KYNU: kynureninase; KMO: kynurenine-3-monooxygenase; KATs: kynurenine aminotransferases.
